Regulon: YdfF regulon
Species: Bacillus halodurans C-125
Database: RegPrecise 3
Regulator family: ArsR
Regulator locus tag: BH0391
Regulog: YdfF - Bacillales
Regulator type: Transcription factor
Regulation mode: repressor
Size: 2 genes in 2 operons
Method: comparative genomics reconstruction; positions are relative to the first gene's start codon

Regulated operons:
- ydfF. Site: TTCAACTATCATCGAA at -41 (score 5.7). Genes: ydfF (BH0391): Transcriptional regulator, ArsR family.
- ydfE. Site: TTCGATGATAGTTGAA at -66 (score 5.7). Genes: ydfE (BH0392): Putative flavoprotein.
